Pathway figure: UHPLC-MS-MS analysis of oxylipins metabolomics components of follicular fluid in infertile individuals with diminished ovarian reserve
Paper: UHPLC-MS-MS analysis of oxylipins metabolomics components of follicular fluid in infertile individuals with diminished ovarian reserve. Chengcheng Liang, et al. Reprod Biol Endocrinol. 2021;19:143. PMC8438979, F4
Automatic matches of the figure's words to Homo sapiens gene names (unchecked): LTB, LTA, DIO1, PGF

Caption: KEGG’s metabolic pathway for arachidonic acid. The pink dots represent differentially expressed metabolites involved in the arachidonic acid metabolic pathway, all of which were reduced in DOR patients. KEGG, Kyoto Encyclopedia of Genes and Genomes; DOR, diminished ovarian reserve
